MNXR157485: Fucoxanthin synthase

Reaction: Fucoxanthin + NADP(+) + CoA + H2O = acetyl-CoA + Neoxanthin + O2 + NADPH
Not balanced or not checked.

The same reaction in each source database:
- BiGG FXANS_h (Fucoxanthin synthase): Coenzyme A + H2O H2O + Nicotinamide adenine dinucleotide phosphate + Fucoxanthin = Acetyl-CoA + H+ + Nicotinamide adenine dinucleotide phosphate - reduced + O2 O2 + Neoxanthin
